Text mining of the figure suggests these Homo sapiens genes: SLC2A1, HK2, PFKM, GPI, ALDOA, FBP2, PGK1, GAPDH, PGAM2, ENO3, SLC16A3, PKM, LDHA, LDHB, SLC16A1, MDH2, CS, ACO2, FH, IDH2, IDH3B, IDH3G, IDH3A, SDHB, SDHA, SDHC, SDHD, OGDH, DLD, SUCLA2, SUCLG2, SUCLG1, GOT1, GOT2, MDH1

Caption: Effects of olanzapine infusion on muscle gene expression are shown for the glycolysis pathway (A), citric acid (TCA) cycle (B) and two mitochondrial shuttles (C; the mitochondrial malate, SLC25A11, and aspartate, SLC25A13, transporters were not affected). The blue lines indicate the sarcolemma (A) or the mitochondrial membrane (C). Metabolites and glycolytic intermediates are shown in black font; gene names are italicized. Arrows indicate an increase (↑,⬆) or decrease (↓,⬇) in gene expression due to olanzapine infusion; bold arrows indicate a larger magnitude of change. Gray font and equal sign (=) indicates no significant change. Colored font indicates a change predicted to oppose (red) or promote (green) the pathway. Where the abundance of two isoforms is different, the font size is smaller for the isoform where the FPKM has a lower value ().
Paper: RNA Sequencing Reveals a Slow to Fast Muscle Fiber Type Transition after Olanzapine Infusion in Rats. Christopher J. Lynch, et al. PLoS One. 2015;10(4):e0123966. PMC4404103, Fig 2
Pathway figure: RNA Sequencing Reveals a Slow to Fast Muscle Fiber Type Transition after Olanzapine Infusion in Rats
